Organism: Staphylococcus aureus (strain NCTC 8325 / PS 47)

Sub-pathway: (S)-tetrahydrodipicolinate from L-aspartate
Step 3 of 4: 4-hydroxy-tetrahydrodipicolinate synthase, gene dapA (SAOUHSC_01396), UniProt Q9EZ12, EC 4.3.3.7
  L-aspartate 4-semialdehyde + pyruvate = (2S,4S)-4-hydroxy-2,3,4,5-tetrahydrodipicolinate + H2O + H(+) [RHEA:34171]
  Location: Cytoplasm
  Evidence for the pathway: by sequence model
Step 4 of 4: 4-hydroxy-tetrahydrodipicolinate reductase, gene dapB (SAOUHSC_01397), UniProt Q9EZ11, EC 1.17.1.8
  (S)-2,3,4,5-tetrahydrodipicolinate + NAD(+) + H2O = (2S,4S)-4-hydroxy-2,3,4,5-tetrahydrodipicolinate + NADH + H(+) [RHEA:35323]
  (S)-2,3,4,5-tetrahydrodipicolinate + NADP(+) + H2O = (2S,4S)-4-hydroxy-2,3,4,5-tetrahydrodipicolinate + NADPH + H(+) [RHEA:35331]
  Location: Cytoplasm
  Function: Catalyzes the conversion of 4-hydroxy-tetrahydrodipicolinate (HTPA) to tetrahydrodipicolinate.
  Evidence for the pathway: by sequence model

Sub-pathway: LL-2,6-diaminopimelate from (S)-tetrahydrodipicolinate (acetylase route)
Step 1 of 3: 2,3,4,5-tetrahydropyridine-2,6-dicarboxylate N-acetyltransferase, gene dapH (SAOUHSC_01398), UniProt Q2FYN7, EC 2.3.1.89
  (S)-2,3,4,5-tetrahydrodipicolinate + acetyl-CoA + H2O = L-2-acetamido-6-oxoheptanedioate + CoA [RHEA:13085]
  Evidence for the pathway: by sequence model

Pathway: L-lysine biosynthesis via DAP pathway (amino-acid biosynthesis) in Staphylococcus aureus (strain NCTC 8325 / PS 47).
